Relations of Homo sapiens Oxaloacetate in Recon X, through Pathway Commons
The pairs below are inferred automatically from reactions and complexes. Any citations are for those, not for the pair itself.

Oxaloacetate is produced from (S)-malate(2-) [PMID 9933076, 15565635, 17173541]; 2-oxoglutarate(2-) [PMID 2225456, 6930651]; D-aspartate(1-) [PMID 9820813, 12209855]; L-aspartate(1-) [PMID 2225456, 6930651]; citrate(3-) [PMID 2295639, 11741334]; coenzyme A(4-) [PMID 2295639]; hydrogencarbonate [PMID 6548474]; pyruvate [PMID 6548474].
Oxaloacetate is used to produce (S)-malate(2-) [PMID 9933076, 15565635, 17173541]; 2-methylcitrate(3-) [PMID 426765, 4507604]; 2-oxoglutarate(2-) [PMID 2225456, 6930651]; 4-hydroxy-2-oxoglutarate(2-) [PMID 12660328, 15849464]; L-aspartate(1-) [PMID 2225456, 6930651, 12660328, 15849464]; citrate(3-) [PMID 9933076, 11741334, 16006620]; coenzyme A(4-) [PMID 426765, 4507604, 9933076, 16006620]; phosphoenolpyruvate [PMID 8325643, 8645161, 17211624, 17888579, 17888580]; pyruvate.
Oxaloacetate reacts with L-glutamate(1-) [PMID 2225456, 6930651]; acetate [PMID 11741334]; acetyl-CoA(4-) [PMID 9933076, 16006620]; erythro-4-hydroxy-L-glutamate(1-) [PMID 12660328, 15849464]; propionyl-CoA(4-) [PMID 426765, 4507604].